GIGYF2: innate immunity interactions
Curated in InnateDB. Organism: Homo sapiens.

GIGYF2 interacts with Stat3 (physical association). pull down, epithelial cell, embryonic kidney cell line, PMID 24013128
Ubiquitination reaction involving GIGYF2 and UBB (ubiquitination reaction). deubiquitinase assay, T cell, T-lymphocyte cell line, PMID 24816145